Metabolic Landscape in Osteoarthritis
The Metabolic Landscape in Osteoarthritis. Xiaoxin Wu, et al. Aging Dis. 2022 Jul 11;13(4):1166-1182. PMC9286923, F4

Molecular interface between bioenergetics, signaling pathways, and chondrocytes metabolism. Regulation of chondrocytes metabolism by (A) Nicotinamide adenine dinucleotide metabolism pathway, (B) Mitogen-activated protein kinase (MAPK) and mechanistic target of rapamycin (mTOR) signaling pathways, (C) Hypoxia-inducible factors (HIFs) pathway, (D) The AMP-activated protein kinase (AMPK) signaling pathway and (E) Phosphatase and tensin homologue (PTEN)/ Phosphoinositide 3-kinase (PI3K)/ Protein kinase B (AKT) signaling pathway.

Text mining of the figure suggests these Homo sapiens genes: MMP3, MMP13, ADAMTS4, SIRT1, SIRT7, PARP1, CD38, SIRT2, MMP12, NAMPT, ADAMTS5, MMP9, PC, BMPR1A, MTOR, PGK1, G6PD, PTEN, SOX9, MMP1, NOS2, MYC
